Pathway figure: Schematic diagram displaying the underlying mechanism of LiCl promoting bone healing in IMT
Paper: Lithium chloride modulates macrophage polarization and enhances bone defect healing in the induced membrane technique by activation of Wnt/β-catenin signaling. Yong Qi, et al. Front Pharmacol. 2025;16(NA). PMC12583035, F10
Candidate Homo sapiens genes, from OCR of the figure and alias matching: CTNNB1, BMP2, CD163, ARG1, RUNX2

Caption: A schematic diagram displaying the underlying mechanism of LiCl promoting bone healing in IMT. We demonstrated that the administration of LiCl may enhance BMSCs differentiation and promote M2 macrophage polarization by activating the Wnt/β-catenin pathway
